MNXR175034: xenobiotic-transporting ATPase

Reaction: avermectin B1b (MNXM1363744) [side 1] + H(+) (MNXM1) [side 2] + ADP (MNXM40333) [side 2] + phosphate (MNXM9) [side 2] = avermectin B1b (MNXM1363744) [side 2] + ATP (MNXM3) [side 2] + H2O (WATER) [side 2]
Mass and charge balanced. Transport between compartments.
EC numbers: 3.6.3.44 (Transferred entry: 7.6.2.2)

The same reaction in each source database:
- ModelSEED rxn18731 (xenobiotic-transporting ATPase; 3.6.3.44-RXN.ce.metaexp.CPD-12964_CPD-12964; ATP phosphohydrolase (steroid-exporting); ATP phosphohydrolase (xenobiotic-exporting); MDR protein; P-glycoprotein; PDR protein; multidrug-resistance protein; pleiotropic-drug-resistance protein; steroid-transporting ATPase): H2O [inside] + ATP [inside] + Avermectin B1b [inside] = ADP [inside] + Phosphate [inside] + H+ [inside] + Avermectin B1b [outside]
